Candidate Homo sapiens genes, from OCR of the figure and alias matching: PTEN, BAD, CCND1, FAS, MTOR

Caption: Schematic presentation of suggested pathways of PTEN involvement in neuronal survival. PTEN regulates the conversion of Phosphatidylinositol (3,4,5) triphosphate into Phosphatidylinositol (4,5) bis phosphate (PIP2). PTEN activation leads to cell spreading and growth by inhibition or dephosphorylation of FAK1 (protein tyrosine kinase 2) and SHC transforming protein 1 in cytoplasm and by inhibiting cyclin D1 in the nucleus. PTEN depletion activate Akt signaling pathway which in turn regulate all downstream cellular effects such as cell growth, proliferation and cell survival. PTEN depletion is sufficient to trigger mammalian target of rapamycin (mTOR) that alters downstream signaling pathways for local protein synthesis by increasing P70s6 kinase activity. This pathway also influences many apoptosis factors either by transcriptional regulation or by direct phosphorylation.
Paper: Phosphatase and tensin homologue: a therapeutic target for SMA. Vinay K Godena, et al. Signal Transduct Target Ther. 2017;2:17038. PMC5661640, F3
Pathway figure: Schematic presentation of suggested pathways of PTEN involvement in neuronal survival
